E3 ubiquitin ligase: UBR7 (ubiquitin protein ligase E3 component n-recognin 7)
Species: Homo sapiens
Database: UbiBrowser, known E3 ligase substrates
Description: E3 family: UBOX

Substrates (1):
- PRPSAP1 (phosphoribosyl pyrophosphate synthetase associated protein 1): PRPSAP1 polyubiquitination-mediated degradation by UBR7 and inhibition of PRPS activity are also depicted.; PMID 33571115
